SynGO synapse annotation of Shisa7
GO-CAM causal activity model. Organism: Mus musculus.
Rationale: Figure 1; Shisa7 is a type-I transmembrane protein interacting with AMPA-type receptors Figure 2; Shisa7 effects on AMPAR desensitization rate and recovery from desensitization Figure 3; Shisa7 prolongs synaptic AMPAR currents Figure 6; Deletion of Shisa7 slows down initiation and decreases maintenance of LTP Both analyses compare Shisa7 KO mice to WT littermates. Experimental description: "All electrophysiological recordings on CA1 neurons, as well as behavioral analyses, were performed on 8-12 week old male littermates. Male Shisa7 KO and WT littermates were single-housed when adult (>8 weeks),~2 weeks prior to behavioral analysis; behavior was carried out with mice 10-12 weeks" 24/01/2018 Pim - Overexpressed Shisa7 is of mouse species: "The full-length coding DNA for exon4-containing mouse Shisa7 (reference NP_766325.3)"
Gene products: Shisa7

Annotated activities:
1. activity of Shisa7 [PMID 29199957]
   part of: obsolete regulation of postsynaptic neurotransmitter receptor activity (occurs in glutamatergic synapse (part of hippocampal formation)) [PMID 29199957]